# triosephosphate isomerase (Triosephosphate isomerase, tpiA, UniProt P0A858)

Organism: Escherichia coli K-12
EC: 5.3.1.1
Copies in the complex: 2

## Function
Involved in catalytic activity. D-glyceraldehyde 3-phosphate = glycerone phosphate.

## Reactions catalysed
D-Glyceraldehyde 3-phosphate <=> Dihydroxyacetone phosphate